microRNA: hsa-miR-6813-3p
Species: Homo sapiens
Database: miRTarBase
Content: experimentally tested microRNA to target interactions; genes are those of the organism named

Weak evidence from HITS-CLIP, PMID 19536157 (1):
- RPL24 (ribosomal protein L24)

Weak evidence from HITS-CLIP, PMID 23313552 (10):
- AGMAT (agmatinase (putative))
- AJAP1 (adherens junctions associated protein 1)
- ARID5B (AT-rich interaction domain 5B)
- CCDC125 (coiled-coil domain containing 125)
- MYLK3 (myosin light chain kinase 3)
- NSUN4 (NOP2/Sun RNA methyltransferase 4)
- PRXL2A (peroxiredoxin like 2A)
- SPRING1 (SREBF pathway regulator in golgi 1)
- TRIOBP (TRIO and F-actin binding protein)
- TXK (TXK tyrosine kinase)

Weak evidence from HITS-CLIP, PMID 23824327 (38):
AAK1, ADK, AKR7A2, ARHGEF39, C15orf40, CCR4, CD55, CISD2, CNKSR3, DEGS1, EIF2A, EIF4G3, ENSA, FBLIM1, FXN, GALNT2, HES2, HRH4, IFT38, ITPKB, MAN2A2, MCTS1, MYO1H, PDE6A, PDLIM3,
PIK3C2A, PLEKHA8, PNPLA3, POLM, RAD51, RBL1, RTL10, SKAP2, TIAL1, TM4SF5, TMEM181, TOR1AIP2, ZNF34

Weak evidence from HITS-CLIP, PMID 27418678 (1):
- OR1E1 (olfactory receptor family 1 subfamily E member 1)

Weak evidence from PAR-CLIP, HITS-CLIP, PMID 21572407 (1):
ARHGAP12

Weak evidence from PAR-CLIP, PMID 20371350 (1):
- DNAJB6 (DnaJ heat shock protein family (Hsp40) member B6)

Weak evidence from PAR-CLIP, PMID 21572407 (2):
- MAPK6 (mitogen-activated protein kinase 6)
- PURA (purine rich element binding protein A)

Weak evidence from PAR-CLIP, PMID 22012620 (3):
CENPA KMT5A TET3

Weak evidence from PAR-CLIP, PMID 22100165 (1):
ZNF562

Weak evidence from PAR-CLIP, PMID 22291592 (2):
PPY, DCAF8

Weak evidence from PAR-CLIP, PMID 23446348 (2):
ESPL1, F2RL1

Weak evidence from PAR-CLIP, PMID 23592263 (2):
LRPPRC, MRPL52

Weak evidence from PAR-CLIP, PMID 24398324 (2):
CTC1, NCOA5

Weak evidence from PAR-CLIP, PMID 27292025 (2):
- STX3 (syntaxin 3)
- ZNF70 (zinc finger protein 70)
